Relations of Homo sapiens RNF138 in Comparative Toxicogenomics Database, through Pathway Commons

RNF138 is affected by 2,3,7,8-tetrachlorodibenzodioxine [PMID 20106945, 21632981]; Gold [PMID 25523186]; Mercury [PMID 16823088]; N(alpha)-methyl-L-tryptophan [PMID 31054353]; Zinc deficiency [PMID 18593933]; atrazine [PMID 22378314]; benzo[a]pyrene diol epoxide I [PMID 19150397, 20382639]; bortezomib [PMID 20977926]; calcitriol [PMID 21592394]; cisplatin [PMID 27392435]; cyclosporin A [PMID 25562108]; phenobarbital [PMID 19159669, 23091169]; sunitinib [PMID 31533062]; testosterone [PMID 21592394]; valproic acid [PMID 23179753, 27188386].